Text mining of the figure suggests these Homo sapiens genes: PCSK9, MIF, METTL3, ARG1
Text mining of the figure suggests these Mus musculus genes: Pcsk9, Mif, Mettl3

Caption: Mechanisms by which lactylation drives immune evasion in colorectal cancer (CRC). Note: Lactate accumulation triggers two major pathways: (1) H3K18la‒METTL3 axis: H3K18la upregulates METTL3 transcription, and lactylation of METTL3 itself enhances its N6‐methyladenosine (m6A) ‘writer’ activity. This activates the JAK1/signal transducer and activator of transcription 3 (STAT3) pathway and induces expression of PD‐L1 and arginase 1 (ARG1), leading to functional exhaustion of CD8‐positive T lymphocyte (CD8+ T cells). (2) PD‐L1 stabilisation: lactylation of PD‐L1 increases its stability, further suppressing T‐cell effector functions. Meanwhile, PCSK9 promotes upregulation of MIF, driving macrophage polarisation towards the M2 phenotype and forming tumour‐infiltrating immune cell (TIM)‐mediated immunosuppression, ultimately resulting in immune evasion
Paper: Lactylation in colorectal cancer: Unveiling novel mechanisms in metabolism, progression and therapeutic targeting. Ming Liu, et al. Clin Transl Med. 2026 Feb;16(2). PMC12917924, F4
Pathway figure: Mechanisms by which lactylation drives immune evasion in colorectal cancer (CRC)
